Pathway figure: Regulatory functional territory of PLK-1 and their substrates beyond mitosis
Paper: Regulatory functional territory of PLK-1 and their substrates beyond mitosis. Shiv Kumar, et al. Oncotarget. 2017 Jun 6;8(23):37942-37962. PMC5514964, Figure 6
Automatic matches of the figure's words to Homo sapiens gene names (unchecked): BORA, PLK1, CDK1, RAD51, MYT1, WEE1, GTSE1, TOPORS, BRCA1, BRCA2

Caption: Up-regulated PLK-1 inhibits the damage repair mechanism and releases the cells from G2/M arrest with damaged DNA. PLK-1 inhibits/degrades the various proteins that are associated either with the damage repair mechanism or with G2/M arrest, including Chk-2, p53, MYT1, WEE1, and claspin. PLK-1 also phosphorylates CDC25 to activate its’ phosphatase activity. Phosphorylated CDC25 activates the CDK-1-cyclin B1 complex to release the cell cycle from G2/M arrest with damaged DNA. b. In the HR repair pathway, PLK-1 phosphorylates RAD51 to activate BRCA1/2 for activating the repair pathways in a CK-II-dependent manner. Phosphorylated RAD51 interacts with NBS, and the RAD51-NBS complex is recruited to the damage site to repair the damage. Moreover, PLK-1 and CK-II-dependent phosphorylation blocks the G1/S transition and provides time for damage repair.
